Organism: Homo sapiens
Source: DIANA-TarBase

Experimentally supported targets (69):
- MAP1B (microtubule associated protein 1B)
- DICER1 (dicer 1, ribonuclease III)
- RAB3GAP1 (RAB3 GTPase activating protein catalytic subunit 1)
- ANKRD52 (ankyrin repeat domain 52)
- ACKR3 (atypical chemokine receptor 3)
- GID8 (GID complex subunit 8 homolog)
- CDKN1B (cyclin dependent kinase inhibitor 1B)
- ARPP19 (cAMP regulated phosphoprotein 19)
- PTGS2 (prostaglandin-endoperoxide synthase 2)
- TNRC6A (trinucleotide repeat containing adaptor 6A)
- PREPL (prolyl endopeptidase like)
- HELZ (helicase with zinc finger)
- SOCS7 (suppressor of cytokine signaling 7)
- BIRC3 (baculoviral IAP repeat containing 3)
- UQCRH (ubiquinol-cytochrome c reductase hinge protein)
- TNFAIP3 (TNF alpha induced protein 3)
- ATP13A3 (ATPase 13A3)
- SPECC1L (sperm antigen with calponin homology and coiled-coil domains 1 like)
- ACSF2 (acyl-CoA synthetase family member 2)
- CLOCK (clock circadian regulator)
- SFT2D2 (SFT2 domain containing 2)
- CMTM6 (CKLF like MARVEL transmembrane domain containing 6)
- UAP1 (UDP-N-acetylglucosamine pyrophosphorylase 1)
- MYH9 (myosin heavy chain 9)
- PRKAA1 (protein kinase AMP-activated catalytic subunit alpha 1)
- DHX15 (DEAH-box helicase 15)
- VEGFC (vascular endothelial growth factor C)
- STYX (serine/threonine/tyrosine interacting protein)
- SEPTIN2 (septin 2)
- ARHGAP12 (Rho GTPase activating protein 12)
- BABAM2 (BRISC and BRCA1 A complex member 2)
- EIF3L (eukaryotic translation initiation factor 3 subunit L)
- HECTD1 (HECT domain E3 ubiquitin protein ligase 1)
- PBX2P1 (PBX homeobox 2 pseudogene 1)
- ADGRD1 (adhesion G protein-coupled receptor D1)
- TGFBR3 (transforming growth factor beta receptor 3)
- RNF4 (ring finger protein 4)
- DST (dystonin)
- ERH (ERH mRNA splicing and mitosis factor)
- NUCKS1 (nuclear casein kinase and cyclin dependent kinase substrate 1)
- MDH2 (malate dehydrogenase 2)
- AP3M1 (adaptor related protein complex 3 subunit mu 1)
- UHRF2 (ubiquitin like with PHD and ring finger domains 2)
- CYFIP1 (cytoplasmic FMR1 interacting protein 1)
- NEDD4 (NEDD4 E3 ubiquitin protein ligase)
- RALBP1 (ralA binding protein 1)
- BTG2 (BTG anti-proliferation factor 2)
- PEX13 (peroxisomal biogenesis factor 13)
- DDR2 (discoidin domain receptor tyrosine kinase 2)
- IL1A (interleukin 1 alpha)
- DCAF1 (DDB1 and CUL4 associated factor 1)
- ROCK1 (Rho associated coiled-coil containing protein kinase 1)
- CASP8AP2 (caspase 8 associated protein 2)
- WNK1 (WNK lysine deficient protein kinase 1)
- PPP1R15B (protein phosphatase 1 regulatory subunit 15B)
- SFT2D3 (SFT2 domain containing 3)
- SLC9A9 (solute carrier family 9 member A9)
- RGMB (repulsive guidance molecule BMP co-receptor b)
- TBP (TATA-box binding protein)
- TCP1 (t-complex 1)
- PSAP (prosaposin)
- CLTC (clathrin heavy chain)
- FRMD6 (FERM domain containing 6)
- PPIF (peptidylprolyl isomerase F)
- CCNA2 (cyclin A2)
- NSD1 (nuclear receptor binding SET domain protein 1)
- HNRNPH3 (heterogeneous nuclear ribonucleoprotein H3)
- EML4 (EMAP like 4)
- INSIG1 (insulin induced gene 1)

microRNA: hsa-miR-548a-3p
